PGI2signaling pathways in VSMCs
Molecular Mechanisms Regulating the Vascular Prostacyclin Pathways and Their Adaptation during Pregnancy and in the Newborn. Batoule H. Majed, et al. Pharmacol Rev. 2012 Jul;64(3):540-582. PMC3400831, Fig. 5

PGI2signaling pathways in VSMCs. PGI2/IP cell surface interaction is coupled primarily to Gs to activate cAMP/PKA leading to Ca2+ extrusion via cell surface and sarcoplasmic reticulum (SR) Ca2+ pumps, and activation of different K+ channels (including ATP-sensitive K+ channels and MaxiK channels), which in turn cause VSMC hyperpolarization and relaxation. In contrast, TXA2/TP interaction causes stimulation of Gq, activation of phospholipase C (PLC), and increased production of inositol-1,4,5-trisphosphate (IP3), which stimulates Ca2+ release from SR, and DAG, which activates PKC. Increased [Ca2+]i causes activation of Ca2+/calmodulin/myosin light chain kinase (MLCK) pathway and stimulation of VSM contraction. TP-mediated stimulation of Gα12/13 activates Rho signaling and the RhoA/Rho-associated protein kinase (ROCK) pathway, which inhibits myosin-light chain phosphatase (MLCP) and causes Ca2+ sensitization and enhancement of VSMC contraction. PGI2/IP signaling via cAMP/PKA can inhibit TXA2-induced VSMC contraction by PKA-mediated TPα phosphorylation and thereby inhibition of both Gq/PLCβ/Ca2+-dependent and G12/13/RhoA Ca2+-independent signaling pathways. PGI2 also activate genomic pathways and cellular processes including, as shown from left to right, PGI2-induced PGI2 release, PPAR, VSMC hypertrophy, proliferation, differentiation, and migration. PGI2/IP signaling can induce COX2 expression in VSMCs to metabolize AA and produce PGI2, which in turn may act in an intracrine fashion on the same VSMC or paracrine on nearby VSMCs (feedback loop). PGI2 intracrine signaling may involve direct binding to PPAR nuclear receptors and gene transcription. PGI2/IP signaling can inhibit Shc/GRB2 complex formation and subsequent ERK1/2 activation by TXA2/TP signaling, thus inhibiting VSMC hypertrophy. PGI2 also inhibits VSMC proliferation by inhibiting G1-to-S phase progression through inhibition of cyclin E-cyclin-dependent kinase (cdk2) as well as activation of p27kip1, which keeps cyclin E-cdk2 in an inactive state, either directly or via inhibition of the gene for S-phase kinase-associated protein (Skp2), which causes p27kip1 degradation. PGI2 can also act through IP/cAMP/PKA-mediated activation of CREB or other SM-specific transcription factors to increase the expression of SM-specific differentiation markers and cause VSM differentiation. PGI2 via cAMP-dependent activation of protein tyrosine phosphatase (PTP) causes inhibition of focal adhesion kinase (FAK) and disruption of focal adhesion formation, leading to inhibition of cell migration.

Possible Homo sapiens genes, matched automatically to the figure's text: SKP2, RHOA, MT-CO2
